4-hydroxyzeaxanthin (cpd34719) in ModelSEED biochemistry

formula C40H56O3, charge 0, mass 584.881; SMILES CC1=C(/C=C/C(C)=C/C=C/C(C)=C/C=C/C=C(C)/C=C/C=C(C)/C=C/C2=C(C)C(O)[C@@H](O)CC2(C)C)C(C)(C)C[C@H](O)C1; InChIKey RNQDFWZVKBSPOZ-NBDHXNPCSA-N

MetaCyc CPD-20422

Formed in:
- O2 + Zeaxanthin + Donor-H2 <=> H2O + Acceptor + 4-hydroxyzeaxanthin (rxn48422)
Consumed in:
- O2 + Donor-H2 + 4-hydroxyzeaxanthin <=> H2O + Acceptor + 4,4-dihydroxyzeaxanthin (rxn44728)